acetoacetate carboxy-lyase (acetone-forming)
KEGG reaction R01366

[Equation]
Acetoacetate <=> Acetone + CO2

[Compounds]
  CO2 (C00011, CO2)
  Acetoacetate (C00164, C4H6O3)
  Acetone (C00207, C3H6O)

[Substrate-product pairs]
  Acetoacetate / Acetone (RC00040)

[Pathways]
  Butanoate metabolism (map00650)
  Metabolic pathways (map01100)

[Modules]
  Ketone body biosynthesis, acetyl-CoA => acetoacetate/3-hydroxybutyrate/acetone (M00088)

[Enzymes]
  acetoacetate decarboxylase (EC 4.1.1.4)

[Orthologs]
  acetoacetate decarboxylase (adc, K01574)

[Cross-references]
  RHEA: 19732
